GlvR regulon
Bacillus subtilis subsp. subtilis str. 168, RegPrecise 3

Biological process: Maltose utilization
Effector: Maltose-6-phosphate
Regulator family: RpiR
Regulator locus tag: BSU08190
Regulog: GlvR - Bacillales
Regulator type: Transcription factor
Regulation mode: activator
Size: 3 genes in 1 operons
Method: comparative genomics reconstruction; positions are relative to the first gene's start codon

Regulated operons:
Operon glvA-glvR-glvC
  Site: GAGAAATTTCCCGCTCTATGGGAAAAA at -129 (score 7.6)
  glvA (BSU08180): Maltose-6'-phosphate glucosidase (EC 3.2.1.122)
  glvR (BSU08190): Transcriptional activator of maltose utilization, RpiR family
  glvC (BSU08200): PTS system, maltose-specific IIC component (EC 2.7.1.69) / PTS system, maltose-specific IIB component (EC 2.7.1.69)
